putrescine degradation III

Organism: Mus musculus
Source: MouseCyc (gene list; steps from MetaCyc)

Identifier: PWY-0
Pathway class: Putrescine Degradation
Expected taxonomic range: Mammalia

Reactions in order:
1. acetyl-CoA + putrescine => N-acetylputrescine + coenzyme A + H+ (EC 2.3.1.57; RXN-0)
2. N-acetylputrescine + H2O + dioxygen => 4-acetamidobutanal + ammonium + hydrogen peroxide (EC 1.4.3.4; RXN-1)
3. 4-acetamidobutanal + H2O + NAD+ => 4-acetamidobutanoate + NADH + 2 H+ (EC 1.2.1.3; RXN-37)
4. 4-acetamidobutanoate + H2O => 4-aminobutanoate + acetate (EC 3.5.1.63; RXN-36)

Genes (7): Maob, Maoa, Aldh9a1, Aldh2, Aldh3a2, Aldh7a1, Aldh1a7
